3-O-beta-D-glucoside digitoxigenin (cpd22705) in ModelSEED biochemistry

formula C29H44O9, charge 0, mass 536.0; SMILES C[C@]12CC[C@H](O[C@@H]3O[C@H](CO)[C@@H](O)[C@H](O)[C@H]3O)C[C@H]1CC[C@@H]1[C@@H]2CC[C@]2(C)[C@@H](C3=CC(=O)OC3)CC[C@]12O; InChIKey CMHWMOGWFZWDMR-FVGBAMMESA-N

Synonyms: (digitoxigenin-3beta-yl)-beta-D-glucoside; digitoxigenin 3-O-beta-D-glucoside; digitoxigenin glucoside; digitoxigenin-beta-d-glucoside; glucodigitoxigenin

MetaCyc CPD-10536

Formed in:
- Cerberigenin + UDP-GLUCOSE <=> UDP + H+ + 3-O-beta-D-glucoside digitoxigenin (rxn25860)
- UDP-glucose + Cerberigenin <=> UDP + H+ + 3-O-beta-D-glucoside digitoxigenin (rxn37431)